Uncharacterized protein YaaY (yaaY, b0024, UniProt P75620)

Organism: Escherichia coli K-12 MG1655
General function: cellular response to DNA damage stimulus

Gene Ontology:
Function: cellular response to DNA damage stimulus